stiripentol
Mus musculus, Comparative Toxicogenomics Database, MeSH C021092

Effects on cell and tissue processes:
- stiripentol inhibits the reaction [Carbamazepine metabolite results in increased protein modification process], in Liver, Microsomes (PMID 8723729)
